PAC1 (SGD:S000005795)
GO-CAM causal activity model. Organism: Saccharomyces cerevisiae S288C.

Annotated activities:
- PAC1 has dynein heavy chain binding [PMID 41571912]
- PAC1 has microtubule plus-end binding [PMID 15965467]
- PAC1 acts in nuclear migration along microtubule [PMID 12566428]
- PAC1 acts in obsolete positive regulation of microtubule plus-end binding (input DYN1) [PMID 25380312]
Other statements:
- PAC1 (located in cytoplasm) [PMID 11914276]
- PAC1 (located in cytoplasmic microtubule) [PMID 12566428]
- PAC1 (located in cytoplasmic microtubule) [PMID 15965467]
- PAC1 (located in nucleus) [PMID 15965467]